PIDD1 (Homo sapiens): relations recorded in PhosphoSitePlus

PIDD1 has its phosphorylation controlled by ATM [PMID 22854598, 25301067].